Curated chemical-gene interactions, Comparative Toxicogenomics Database (part 3 of 6)
Organism: Homo sapiens

- [perfluorodecanoic acid co-treated with the compound] results in increased secretion of IL18 protein (PMID 36423729)
- [Palmitic Acid co-treated with the compound] affects the expression of IL1A mRNA (PMID 30547786)
- [Palmitic Acid co-treated with the compound co-treated with TNF protein] affects the expression of IL1A mRNA (PMID 30547786)
- Coptidis rhizoma extract inhibits the reaction [[the compound co-treated with Palmitic Acid] results in increased expression of IL1B mRNA] (PMID 38103844)
- Diosgenin inhibits the reaction [MTOR protein promotes the reaction [[the compound co-treated with Palmitic Acid] results in increased expression of IL1B protein]] (PMID 39536891)
- Diosgenin inhibits the reaction [[the compound co-treated with Palmitic Acid] results in increased expression of IL1B protein] (PMID 39536891)
- MTOR protein inhibits the reaction [Diosgenin inhibits the reaction [[the compound co-treated with Palmitic Acid] results in increased expression of IL1B protein]] (PMID 39536891)
- MTOR protein promotes the reaction [[the compound co-treated with Palmitic Acid] results in increased expression of IL1B protein] (PMID 39536891)
- [the compound co-treated with Palmitic Acid] results in increased expression of IL1B mRNA (PMID 38103844)
- [the compound co-treated with Palmitic Acid] results in increased expression of IL1B protein (PMID 39536891)
- [perfluorodecanoic acid co-treated with the compound] results in increased expression of IL1B mRNA (PMID 36423729)
- [perfluorodecanoic acid co-treated with the compound] results in increased secretion of IL1B protein (PMID 36423729)
- [6-(4-chlorophenyl)imidazo(2,1-b)(1,3)thiazole-5-carbaldehyde O-(3,4-dichlorobenzyl)oxime co-treated with the compound] results in decreased expression of IL6 mRNA (PMID 30611723)
- Coptidis rhizoma extract inhibits the reaction [[the compound co-treated with Palmitic Acid] results in increased expression of IL6 mRNA] (PMID 38103844)
- dorsomorphin inhibits the reaction [gastrodin inhibits the reaction [the compound results in increased expression of IL6 mRNA]] (PMID 26634892)
- gastrodin inhibits the reaction [the compound results in increased expression of IL6 mRNA] (PMID 26634892)
- [GW 4064 co-treated with the compound] results in decreased expression of IL6 mRNA (PMID 30611723)
- [GW 7647 co-treated with the compound] results in decreased expression of IL6 mRNA (PMID 30611723)
- nuciferine inhibits the reaction [the compound results in increased secretion of IL6 protein] (PMID 26539118)
- [the compound co-treated with Palmitic Acid] results in increased expression of IL6 mRNA (PMID 38103844)
- PASK protein promotes the reaction [the compound results in increased secretion of IL6 protein] (PMID 26539118)
- Sorafenib inhibits the reaction [the compound results in increased expression of IL6 protein] (PMID 32918399)
- Vitamin E inhibits the reaction [the compound results in increased secretion of IL6 protein] (PMID 26539118)
- Bezafibrate inhibits the reaction [[the compound co-treated with INS protein] results in increased expression of SERPINE1 mRNA] (PMID 11292061)
- Bezafibrate inhibits the reaction [[the compound co-treated with INS protein] results in increased expression of SERPINE1 protein] (PMID 11292061)
- [the compound co-treated with INS protein] results in increased expression of SERPINE1 mRNA (PMID 11292061)
- [the compound co-treated with INS protein] results in increased expression of SERPINE1 protein (PMID 11292061)
- Troglitazone promotes the reaction [[the compound co-treated with INS protein] results in increased expression of SERPINE1 mRNA] (PMID 11292061)
- Troglitazone promotes the reaction [[the compound co-treated with INS protein] results in increased expression of SERPINE1 protein] (PMID 11292061)
- 6-chloro-2,3,4,9-tetrahydro-1H-carbazole-1-carboxamide inhibits the reaction [NAD inhibits the reaction [the compound results in decreased phosphorylation of INSR protein]] (PMID 25536389)
- 6-chloro-2,3,4,9-tetrahydro-1H-carbazole-1-carboxamide inhibits the reaction [N-(oxo-5,6-dihydrophenanthridin-2-yl)-N,N-dimethylacetamide hydrochloride inhibits the reaction [the compound results in decreased phosphorylation of INSR protein]] (PMID 25536389)
- NAD inhibits the reaction [the compound results in decreased phosphorylation of INSR protein] (PMID 25536389)
- [N-(oxo-5,6-dihydrophenanthridin-2-yl)-N,N-dimethylacetamide hydrochloride co-treated with NAD] inhibits the reaction [the compound results in decreased phosphorylation of INSR protein] (PMID 25536389)
- N-(oxo-5,6-dihydrophenanthridin-2-yl)-N,N-dimethylacetamide hydrochloride inhibits the reaction [the compound results in decreased phosphorylation of INSR protein] (PMID 25536389)
- PARP1 protein affects the reaction [the compound results in decreased phosphorylation of INSR protein] (PMID 25536389)
- Metformin inhibits the reaction [the compound results in decreased expression of IRS2 protein] (PMID 36592823)
- qidan inhibits the reaction [the compound results in decreased expression of IRS2 protein] (PMID 36592823)
- the compound inhibits the reaction [IYD protein results in increased metabolism of Monoiodotyrosine] (PMID 33352258)
- [Palmitic Acid co-treated with the compound] affects the expression of JAK1 mRNA (PMID 30547786)
- [Palmitic Acid co-treated with the compound co-treated with TNF protein] results in increased expression of JAK1 protein (PMID 30547786)
- [Palmitic Acid co-treated with the compound] results in increased expression of JAK1 protein (PMID 30547786)
- [Palmitic Acid co-treated with the compound] affects the expression of JAK2 mRNA (PMID 30547786)
- Escin inhibits the reaction [[Palmitic Acid co-treated with the compound] results in increased expression of KEAP1 protein] (PMID 36905866)
- [Palmitic Acid co-treated with the compound] results in increased expression of KEAP1 protein (PMID 36905866)
- [Palmitic Acid co-treated with the compound] affects the expression of LAMB1 mRNA (PMID 30547786)
- [Palmitic Acid co-treated with the compound co-treated with TNF protein] affects the expression of LAMB1 mRNA (PMID 30547786)
- [Palmitic Acid co-treated with the compound co-treated with TNF protein] results in increased expression of LDLR mRNA (PMID 30547786)
- [6-(4-chlorophenyl)imidazo(2,1-b)(1,3)thiazole-5-carbaldehyde O-(3,4-dichlorobenzyl)oxime co-treated with the compound] results in increased expression of LIPC mRNA (PMID 30611723)
- [GW 4064 co-treated with the compound] results in decreased expression of LIPC mRNA (PMID 30611723)
- Sorafenib inhibits the reaction [the compound results in decreased expression of LIPC mRNA] (PMID 32918399)
- [Farnesol analog co-treated with the compound] results in increased expression of LPIN1 mRNA (PMID 30611723)
- [GW 4064 co-treated with the compound] results in decreased expression of LPIN1 mRNA (PMID 30611723)
- [6-(4-chlorophenyl)imidazo(2,1-b)(1,3)thiazole-5-carbaldehyde O-(3,4-dichlorobenzyl)oxime co-treated with the compound] results in decreased expression of LPIN2 mRNA (PMID 30611723)
- [GW 4064 co-treated with the compound] results in decreased expression of LPIN2 mRNA (PMID 30611723)
- [6-(4-chlorophenyl)imidazo(2,1-b)(1,3)thiazole-5-carbaldehyde O-(3,4-dichlorobenzyl)oxime co-treated with the compound] results in decreased expression of LPIN3 mRNA (PMID 30611723)
- [GW 4064 co-treated with the compound] results in decreased expression of LPIN3 mRNA (PMID 30611723)
- [Palmitic Acid co-treated with the compound] affects the expression of MAP1LC3B mRNA (PMID 30547786)
- [Palmitic Acid co-treated with the compound] results in increased lipidation of MAP1LC3B protein (PMID 36905866)
- [Palmitic Acid co-treated with the compound co-treated with TNF protein] results in increased expression of MAP3K8 mRNA (PMID 30547786)
- [Palmitic Acid co-treated with the compound co-treated with TNF protein] results in increased expression of MAP4K4 mRNA (PMID 30547786)
- the compound inhibits the reaction [Particulate Matter results in increased phosphorylation of MAPK1 protein] (PMID 38456238)
- the compound inhibits the reaction [Particulate Matter results in increased phosphorylation of MAPK14 protein] (PMID 38456238)
- the compound inhibits the reaction [Particulate Matter results in increased phosphorylation of MAPK3 protein] (PMID 38456238)
- the compound inhibits the reaction [Particulate Matter results in increased phosphorylation of MAPK8 protein] (PMID 38456238)
- [6-(4-chlorophenyl)imidazo(2,1-b)(1,3)thiazole-5-carbaldehyde O-(3,4-dichlorobenzyl)oxime co-treated with the compound] results in decreased expression of MCAT mRNA (PMID 30611723)
- [GW 4064 co-treated with the compound] results in decreased expression of MCAT mRNA (PMID 30611723)
- [GW 4064 co-treated with the compound] results in decreased expression of MECR mRNA (PMID 30611723)
- 3-N-1(spermine)-7, 24-dihydroxy-5-cholestane 24-sulfate inhibits the reaction [[Palmitic Acid co-treated with the compound] results in increased expression of MFF mRNA] (PMID 32369900)
- [Palmitic Acid co-treated with the compound] results in increased expression of MFF mRNA (PMID 32369900)
- 3-N-1(spermine)-7, 24-dihydroxy-5-cholestane 24-sulfate inhibits the reaction [[Palmitic Acid co-treated with the compound] results in decreased expression of MFN1 mRNA] (PMID 32369900)
- [Palmitic Acid co-treated with the compound] results in decreased expression of MFN1 mRNA (PMID 32369900)
- [the compound co-treated with Palmitic Acid] results in decreased expression of MIR30A mRNA (PMID 39423997)
- [the compound co-treated with Palmitic Acid] results in decreased expression of MIR675 mRNA (PMID 39423997)
- necrostatin-1 inhibits the reaction [the compound results in increased phosphorylation of MLKL protein] (PMID 36273635)
- PGAM5 protein promotes the reaction [the compound results in increased phosphorylation of MLKL protein] (PMID 36273635)
- [6-(4-chlorophenyl)imidazo(2,1-b)(1,3)thiazole-5-carbaldehyde O-(3,4-dichlorobenzyl)oxime co-treated with the compound] results in decreased expression of MLXIPL mRNA (PMID 30611723)
- [Farnesol analog co-treated with the compound] results in decreased expression of MLXIPL mRNA (PMID 30611723)
- [GW 4064 co-treated with the compound] results in decreased expression of MLXIPL mRNA (PMID 30611723)
- [GW 7647 co-treated with the compound] results in decreased expression of MLXIPL mRNA (PMID 30611723)
- [the compound co-treated with Palmitic Acid] results in decreased expression of MMP2 mRNA (PMID 26187275)
- Coptidis rhizoma extract inhibits the reaction [[the compound co-treated with Palmitic Acid] results in increased expression of MMP9 protein] (PMID 38103844)
- [the compound co-treated with Palmitic Acid] results in increased expression of MMP9 protein (PMID 38103844)
- Diosgenin inhibits the reaction [[the compound co-treated with Palmitic Acid] results in increased expression of MTOR mRNA] (PMID 39536891)
- Diosgenin inhibits the reaction [[the compound co-treated with Palmitic Acid] results in increased phosphorylation of MTOR protein] (PMID 39536891)
- MTOR protein inhibits the reaction [Diosgenin inhibits the reaction [[the compound co-treated with Palmitic Acid] results in increased expression of RELA mRNA]] (PMID 39536891)
- MTOR protein inhibits the reaction [Diosgenin inhibits the reaction [[the compound co-treated with Palmitic Acid] results in increased expression of RELA protein]] (PMID 39536891)
- MTOR protein inhibits the reaction [Diosgenin inhibits the reaction [[the compound co-treated with Palmitic Acid] results in increased expression of VEGFA mRNA]] (PMID 39536891)
- MTOR protein inhibits the reaction [Diosgenin inhibits the reaction [[the compound co-treated with Palmitic Acid] results in increased expression of VEGFA protein]] (PMID 39536891)
- [the compound co-treated with Palmitic Acid] results in increased expression of MTOR mRNA (PMID 39536891)
- [the compound co-treated with Palmitic Acid] results in increased phosphorylation of MTOR protein (PMID 39536891)
- [GW 4064 co-treated with the compound] results in decreased expression of MTTP mRNA (PMID 30611723)
- [GW 7647 co-treated with the compound] results in decreased expression of MTTP mRNA (PMID 30611723)
- isosilybin inhibits the reaction [[the compound co-treated with Palmitic Acid] results in decreased expression of MTTP mRNA] (PMID 36347319)
- [the compound co-treated with Palmitic Acid] results in decreased expression of MTTP mRNA (PMID 36347319, 38092172)
- [Palmitic Acid co-treated with the compound co-treated with TNF protein] results in increased expression of MTTP mRNA (PMID 30547786)
- [Palmitic Acid co-treated with the compound] results in increased expression of MTTP mRNA (PMID 30547786)
- Sorafenib inhibits the reaction [the compound results in decreased expression of MTTP mRNA] (PMID 32918399)
- dorsomorphin inhibits the reaction [[gastrodin co-treated with the compound] results in increased phosphorylation of and affects the localization of NFE2L2 protein] (PMID 26634892)
- Escin inhibits the reaction [[Palmitic Acid co-treated with the compound] results in decreased expression of NFE2L2 protein] (PMID 36905866)
- [gastrodin co-treated with the compound] results in increased phosphorylation of and affects the localization of NFE2L2 protein (PMID 26634892)
- ginkgolide B inhibits the reaction [[Palmitic Acid co-treated with the compound] results in decreased expression of and affects the localization of NFE2L2 protein] (PMID 32976958)
- [Palmitic Acid co-treated with the compound] results in decreased expression of and affects the localization of NFE2L2 protein (PMID 32976958, 36905866)
- [Palmitic Acid co-treated with the compound] results in decreased expression of NFE2L2 protein (PMID 36905866)
- nuciferine inhibits the reaction [the compound results in increased expression of NFKB1 mRNA] (PMID 26539118)
- PASK protein promotes the reaction [the compound results in increased expression of NFKB1 mRNA] (PMID 26539118)
- [Palmitic Acid co-treated with the compound] results in decreased expression of NPC1L1 mRNA (PMID 38953992)
- Escin inhibits the reaction [[Palmitic Acid co-treated with the compound] results in decreased expression of NQO1 protein] (PMID 36905866)
- [Palmitic Acid co-treated with the compound] results in decreased expression of NQO1 protein (PMID 36905866)
- [Farnesol analog co-treated with the compound] results in decreased expression of NR0B2 mRNA (PMID 30611723)
- [GW 4064 co-treated with the compound] results in increased expression of NR0B2 mRNA (PMID 30611723)
- [GW 7647 co-treated with the compound] results in decreased expression of NR0B2 mRNA (PMID 30611723)
- [the compound co-treated with Fenofibrate] affects the expression of NR1H3 mRNA (PMID 24534255)
- [the compound co-treated with muraglitazar] results in increased expression of NR1H3 mRNA (PMID 24534255)
- [the compound co-treated with Rosiglitazone] results in increased expression of NR1H3 mRNA (PMID 24534255)
- [the compound co-treated with tesaglitazar] affects the expression of NR1H3 mRNA (PMID 24534255)
- [the compound co-treated with Troglitazone] affects the expression of NR1H3 mRNA (PMID 24534255)
- [6-(4-chlorophenyl)imidazo(2,1-b)(1,3)thiazole-5-carbaldehyde O-(3,4-dichlorobenzyl)oxime co-treated with the compound] results in decreased expression of NR1H4 mRNA (PMID 30611723)
- [GW 4064 co-treated with the compound] results in decreased expression of NR1H4 mRNA (PMID 30611723)
- [the compound co-treated with Bezafibrate] results in increased expression of NR1H4 mRNA (PMID 24534255)
- [the compound co-treated with Fenofibrate] results in decreased expression of NR1H4 mRNA (PMID 24534255)
- [the compound co-treated with muraglitazar] results in increased expression of NR1H4 mRNA (PMID 24534255)
- [Palmitic Acid co-treated with the compound] affects the expression of NR1H4 mRNA (PMID 30547786)
- [Palmitic Acid co-treated with the compound co-treated with TNF protein] affects the expression of NR1H4 mRNA (PMID 30547786)
- [Palmitic Acid co-treated with the compound] results in decreased expression of NR1I2 mRNA (PMID 38953992)
- [GW 4064 co-treated with the compound] results in decreased expression of NR1I3 mRNA (PMID 30611723)
- [GW 7647 co-treated with the compound] results in decreased expression of NR1I3 mRNA (PMID 30611723)
- [the compound co-treated with Fenofibrate] results in increased expression of NR1I3 mRNA (PMID 24534255)
- [the compound co-treated with muraglitazar] results in increased expression of NR1I3 mRNA (PMID 24534255)
- [the compound co-treated with Rosiglitazone] results in decreased expression of NR1I3 mRNA (PMID 24534255)
- [the compound co-treated with Troglitazone] affects the expression of NR1I3 mRNA (PMID 24534255)
- [NAD co-treated with the compound] results in increased activity of PARP1 protein (PMID 25536389)
- N-(oxo-5,6-dihydrophenanthridin-2-yl)-N,N-dimethylacetamide hydrochloride inhibits the reaction [[NAD co-treated with the compound] results in increased activity of PARP1 protein] (PMID 25536389)
- N-(oxo-5,6-dihydrophenanthridin-2-yl)-N,N-dimethylacetamide hydrochloride inhibits the reaction [the compound results in increased activity of PARP1 protein] (PMID 25536389)
- nuciferine inhibits the reaction [the compound results in increased expression of PASK mRNA] (PMID 26539118)
- nuciferine inhibits the reaction [the compound results in increased expression of PASK protein] (PMID 26539118)
- PASK protein promotes the reaction [the compound results in increased expression of PPARA mRNA] (PMID 26539118)
- PASK protein promotes the reaction [the compound results in increased expression of PPARG mRNA] (PMID 26539118)
- PASK protein promotes the reaction [the compound results in increased expression of SCD mRNA] (PMID 26539118)
- PASK protein promotes the reaction [the compound results in increased expression of SREBF1 mRNA] (PMID 26539118)
- PASK protein promotes the reaction [the compound results in increased expression of SREBF1 protein] (PMID 26539118)
- PASK protein promotes the reaction [the compound results in increased expression of TNF mRNA] (PMID 26539118)
- PASK protein promotes the reaction [the compound results in increased secretion of TNF protein] (PMID 26539118)
- [6-(4-chlorophenyl)imidazo(2,1-b)(1,3)thiazole-5-carbaldehyde O-(3,4-dichlorobenzyl)oxime co-treated with the compound] results in increased expression of PCK1 mRNA (PMID 30611723)
- [Farnesol analog co-treated with the compound] results in increased expression of PCK1 mRNA (PMID 30611723)
- [GW 4064 co-treated with the compound] results in decreased expression of PCK1 mRNA (PMID 30611723)
- [GW 7647 co-treated with the compound] results in increased expression of PCK1 mRNA (PMID 30611723)
- Sorafenib inhibits the reaction [the compound results in increased expression of PDGFB mRNA] (PMID 32918399)
- [Palmitic Acid co-treated with the compound co-treated with TNF protein] results in increased expression of PDK4 mRNA (PMID 30547786)
- [Palmitic Acid co-treated with the compound co-treated with TNF protein] results in increased expression of PDK4 protein (PMID 30547786)
- [Palmitic Acid co-treated with the compound] results in increased expression of PDK4 mRNA (PMID 30547786)
- [Palmitic Acid co-treated with the compound] results in increased expression of PDK4 protein (PMID 30547786)
- [6-(4-chlorophenyl)imidazo(2,1-b)(1,3)thiazole-5-carbaldehyde O-(3,4-dichlorobenzyl)oxime co-treated with the compound] results in increased expression of PDSS1 mRNA (PMID 30611723)
- [GW 4064 co-treated with the compound] results in decreased expression of PDSS1 mRNA (PMID 30611723)
- [Palmitic Acid co-treated with the compound] affects the expression of PEBP1 mRNA (PMID 30547786)
- [Palmitic Acid co-treated with the compound co-treated with TNF protein] affects the expression of PEBP1 mRNA (PMID 30547786)
- [GW 4064 co-treated with the compound] results in decreased expression of PECR mRNA (PMID 30611723)
- [GW 7647 co-treated with the compound] results in decreased expression of PECR mRNA (PMID 30611723)
- PGAM5 protein promotes the reaction [the compound results in increased expression of SQSTM1 protein] (PMID 36273635)
- PGAM5 protein promotes the reaction [the compound results in increased phosphorylation of RIPK1 protein] (PMID 36273635)
- PGAM5 protein promotes the reaction [the compound results in increased phosphorylation of RIPK3 protein] (PMID 36273635)
- [Palmitic Acid co-treated with the compound] affects the expression of PIK3C2A mRNA (PMID 30547786)
- 3-N-1(spermine)-7, 24-dihydroxy-5-cholestane 24-sulfate inhibits the reaction [[Palmitic Acid co-treated with the compound] results in decreased expression of PINK1 mRNA] (PMID 32369900)
- Metformin inhibits the reaction [the compound results in decreased expression of PINK1 protein] (PMID 36592823)
- [Palmitic Acid co-treated with the compound] results in decreased expression of PINK1 mRNA (PMID 32369900)
- qidan inhibits the reaction [the compound results in decreased expression of PINK1 protein] (PMID 36592823)
- [Palmitic Acid co-treated with the compound] affects the expression of PKLR mRNA (PMID 30547786)
- [Palmitic Acid co-treated with the compound co-treated with TNF protein] affects the expression of PKLR mRNA (PMID 30547786)
- [Palmitic Acid co-treated with the compound co-treated with TNF protein] affects the expression of PLD1 mRNA (PMID 30547786)
- the compound promotes the reaction [Guanosine 5'-O-(3-Thiotriphosphate) results in increased phosphorylation of PLEK protein] (PMID 8928743)
- [6-(4-chlorophenyl)imidazo(2,1-b)(1,3)thiazole-5-carbaldehyde O-(3,4-dichlorobenzyl)oxime co-treated with the compound] results in increased expression of PLIN2 mRNA (PMID 30611723)
- Bezafibrate promotes the reaction [the compound results in increased expression of PLIN2 mRNA] (PMID 24534255)
- Dichlorodiphenyl Dichloroethylene promotes the reaction [the compound results in increased expression of PLIN2 protein] (PMID 38092172)
- Diethylhexyl Phthalate promotes the reaction [the compound results in increased expression of PLIN2 protein] (PMID 38092172)
- [Farnesol analog co-treated with the compound] results in increased expression of PLIN2 mRNA (PMID 30611723)
- Fenofibrate promotes the reaction [the compound results in increased expression of PLIN2 mRNA] (PMID 24534255)
- [GW 7647 co-treated with the compound] results in increased expression of PLIN2 mRNA (PMID 30611723)
- muraglitazar promotes the reaction [the compound results in increased expression of PLIN2 mRNA] (PMID 24534255)
- [the compound co-treated with Dichlorodiphenyl Dichloroethylene] results in increased expression of PLIN2 mRNA (PMID 38092172)
- [the compound co-treated with Dichlorodiphenyl Dichloroethylene] results in increased expression of PLIN2 protein (PMID 38092172)
- [Palmitic Acid co-treated with the compound co-treated with TNF protein] results in increased expression of PLIN2 mRNA (PMID 30547786)
- [Palmitic Acid co-treated with the compound co-treated with TNF protein] results in increased expression of PLIN2 protein (PMID 30547786)
- [Palmitic Acid co-treated with the compound] results in increased expression of PLIN2 mRNA (PMID 30547786, 38117326)
- [Palmitic Acid co-treated with the compound] results in increased expression of PLIN2 protein (PMID 30547786)
- Rosiglitazone promotes the reaction [the compound results in increased expression of PLIN2 mRNA] (PMID 24534255)
- tesaglitazar promotes the reaction [the compound results in increased expression of PLIN2 mRNA] (PMID 24534255)
- Troglitazone promotes the reaction [the compound results in increased expression of PLIN2 mRNA] (PMID 24534255)
- [Palmitic Acid co-treated with the compound] results in increased expression of PLIN3 mRNA (PMID 30547786)
- Bezafibrate promotes the reaction [the compound results in increased expression of PLIN4 mRNA] (PMID 24534255)
- muraglitazar promotes the reaction [the compound results in increased expression of PLIN4 mRNA] (PMID 24534255)
- Rosiglitazone promotes the reaction [the compound results in increased expression of PLIN4 mRNA] (PMID 24534255)
- tesaglitazar promotes the reaction [the compound results in increased expression of PLIN4 mRNA] (PMID 24534255)
- Troglitazone promotes the reaction [the compound results in increased expression of PLIN4 mRNA] (PMID 24534255)
- [GW 4064 co-treated with the compound] results in decreased expression of PLPP6 mRNA (PMID 30611723)
- [GW 7647 co-treated with the compound] results in decreased expression of PLPP6 mRNA (PMID 30611723)
- [Palmitic Acid co-treated with the compound] affects the expression of PNPLA3 mRNA (PMID 30547786)
- [Palmitic Acid co-treated with the compound co-treated with TNF protein] affects the expression of PNPLA3 mRNA (PMID 30547786)
- [Calcium co-treated with the compound] results in increased stability of PON1 protein (PMID 12871208)
- Calcium promotes the reaction [the compound inhibits the reaction [4-hydroxymercuribenzoate results in decreased activity of PON1 protein]] (PMID 12871208)
- the compound inhibits the reaction [4-hydroxymercuribenzoate results in decreased activity of PON1 protein] (PMID 12871208)
- the compound inhibits the reaction [[Ascorbic Acid co-treated with Copper Sulfate] results in decreased activity of PON1 protein] (PMID 12871208)
- the compound inhibits the reaction [Copper promotes the reaction [Ascorbic Acid results in decreased activity of PON1 protein]] (PMID 15104111)
- the compound inhibits the reaction [Hydrogen Peroxide results in decreased activity of PON1 protein] (PMID 12871208)
- the compound inhibits the reaction [PON1 protein results in increased hydrolysis of Paraoxon] (PMID 15375178)
- [6-(4-chlorophenyl)imidazo(2,1-b)(1,3)thiazole-5-carbaldehyde O-(3,4-dichlorobenzyl)oxime co-treated with the compound] results in decreased expression of PPARA mRNA (PMID 30611723)
- Benzo(a)pyrene inhibits the reaction [Estradiol inhibits the reaction [the compound results in decreased expression of PPARA mRNA]] (PMID 31730885)
- Benzo(a)pyrene inhibits the reaction [Estradiol inhibits the reaction [the compound results in decreased expression of PPARA protein]] (PMID 31730885)
- Coptidis rhizoma extract inhibits the reaction [[the compound co-treated with Palmitic Acid] results in decreased expression of PPARA mRNA] (PMID 38103844)
- Diethylhexyl Phthalate promotes the reaction [the compound results in increased activity of and results in increased localization of PPARA protein] (PMID 27996362)
- Diethylhexyl Phthalate promotes the reaction [the compound results in increased expression of PPARA protein] (PMID 27996362)
- Estradiol inhibits the reaction [the compound results in decreased expression of PPARA mRNA] (PMID 31730885)
- Estradiol inhibits the reaction [the compound results in decreased expression of PPARA protein] (PMID 31730885)
- [Farnesol analog co-treated with the compound] results in increased expression of PPARA mRNA (PMID 30611723)

Compound: Oleic Acid (MeSH D019301)
